Organism: Homo sapiens

Ligands in cell-cell communication lists:
- EBI3+IL12A: listed by CellPhoneDB (via LIANA), ICELLNET (via LIANA), LIANA consensus, OmniPath ligrecextra; PMID 22306691, 25919641

Receptor: IL12RB2+IL6ST